# ZNF134 (zinc finger protein 134)

Organism: Homo sapiens
Source: CollecTRI
Content: signed transcription factor to target gene interactions collected from curated and text-mined resources

Targets with no sign in the literature, counted as activated by default (1):
- CDKN2A (cyclin dependent kinase inhibitor 2A): HTRI; PMID 19340300
